Tetrahydrofolate interconversion in Bacillus thuringiensis subsp. konkukian (strain 97-27)

Class: One-carbon metabolism

Member: Formate--tetrahydrofolate ligase, gene fhs (BT9727_1938), UniProt Q6HJK9, EC 6.3.4.3
  (6S)-5,6,7,8-tetrahydrofolate + formate + ATP = (6R)-10-formyltetrahydrofolate + ADP + phosphate [RHEA:20221]
  Evidence for the pathway: by sequence model
Member: Bifunctional protein FolD, gene folD (BT9727_3923), UniProt Q6HDY4, EC 1.5.1.5, 3.5.4.9
  (6R)-5,10-methylene-5,6,7,8-tetrahydrofolate + NADP(+) = (6R)-5,10-methenyltetrahydrofolate + NADPH [RHEA:22812]
  (6R)-5,10-methenyltetrahydrofolate + H2O = (6R)-10-formyltetrahydrofolate + H(+) [RHEA:23700]
  Function: Catalyzes the oxidation of 5,10-methylenetetrahydrofolate to 5,10-methenyltetrahydrofolate and then the hydrolysis of 5,10-methenyltetrahydrofolate to 10-formyltetrahydrofolate.
  Evidence for the pathway: by sequence model
Member: Serine hydroxymethyltransferase, gene glyA (BT9727_4998), UniProt Q6HAW9, EC 2.1.2.1
  (6R)-5,10-methylene-5,6,7,8-tetrahydrofolate + glycine + H2O = (6S)-5,6,7,8-tetrahydrofolate + L-serine [RHEA:15481]
  Cofactors: pyridoxal 5'-phosphate
  Location: Cytoplasm
  Function: Catalyzes the reversible interconversion of serine and glycine with tetrahydrofolate (THF) serving as the one-carbon carrier. This reaction serves as the major source of one-carbon groups required for the biosynthesis of purines, thymidylate, methionine, and other important biomolecules. Also exhibits THF-independent aldolase activity toward beta-hydroxyamino acids, producing glycine and aldehydes, via a retro-aldol mechanism.
  Evidence for the pathway: by sequence model
